Nanostructures for drug delivery in respiratory diseases therapeutics: Revision of current trends and its comparative analysis
Nanostructures for drug delivery in respiratory diseases therapeutics: Revision of current trends and its comparative analysis. Luis Ángel Ibarra-Sánchez, et al. J Drug Deliv Sci Technol. 2022 Apr;70:103219-103219. PMC8896872, F2

Cell interactions and pathway activation due to nanoparticle presence. Particle fate is mainly determined by particle size due to hydrodynamic diameter and its aerodynamics. Each case is represented by sections from upper to lower airways.

Text mining of the figure suggests these Homo sapiens genes: IL4, IL5, IL13
